MNXR193737: reaction in the MetaNetX namespace

Reaction: PMF [side 1] + beta-D-GlcNAc-(1->2)-alpha-L-Rha-(1->2)-alpha-L-Rha-(1->4)-alpha-D-Glc-(1->3)-alpha-D-GalNAc-PP-Und [side 2] = PMF [side 2] + beta-D-GlcNAc-(1->2)-alpha-L-Rha-(1->2)-alpha-L-Rha-(1->4)-alpha-D-Glc-(1->3)-alpha-D-GalNAc-PP-Und [side 1]
Mass and charge balanced. Transport between compartments.
EC numbers: 7.5.99.a

The same reaction in each source database:
- MetaCyc RXN-22211: beta-D-GlcNAc-(1->2)-alpha-L-Rha-(1->2)-alpha-L-Rha-(1->4)-alpha-D-Glc-(1->3)-alpha-D-GalNAc-PP-Und [inside] + H+ [outside] => beta-D-GlcNAc-(1->2)-alpha-L-Rha-(1->2)-alpha-L-Rha-(1->4)-alpha-D-Glc-(1->3)-alpha-D-GalNAc-PP-Und [outside] + H+ [inside]
